Curated chemical-gene interactions, Comparative Toxicogenomics Database
Organism: Homo sapiens

The compound results in increased activity of protein:
- CASP3 (PMID 31428780)

Effects on cell and tissue processes:
- the compound inhibits the reaction [Leukotriene B4 results in increased leukocyte chemotaxis], in Epidermis, Neutrophils (PMID 9372316)
- the compound results in increased negative regulation of phospholipid translocation, in Erythrocytes (PMID 31428780)
- [[[the compound results in increased positive regulation of reactive oxygen species biosynthetic process] which results in increased abundance of Reactive Oxygen Species] which results in decreased phosphatidylserine floppase activity] which results in increased negative regulation of phospholipid translocation, in Erythrocytes (PMID 31428780)
- the compound results in increased phosphatidylserine exposure on blood platelet, in Erythrocytes (PMID 31428780)
- Acetylcysteine inhibits the reaction [the compound results in increased phosphatidylserine exposure on blood platelet], in Erythrocytes (PMID 31428780)
- Ascorbic Acid inhibits the reaction [the compound results in increased phosphatidylserine exposure on blood platelet], in Erythrocytes (PMID 31428780)
- the compound results in increased positive regulation of blood coagulation, in Erythrocytes (PMID 31428780)
- the compound results in increased positive regulation of erythrocyte aggregation, in Erythrocytes (PMID 31428780)
- [the compound results in increased positive regulation of phospholipid scramblase activity] which results in increased positive regulation of phospholipid translocation, in Erythrocytes (PMID 31428780)
- [the compound results in increased positive regulation of reactive oxygen species biosynthetic process] which results in increased abundance of Reactive Oxygen Species, in Erythrocytes (PMID 31428780)

Compound: 4-amino-4'-hydroxylaminodiphenylsulfone (MeSH C018209)
